EC 1.1.1.194: coniferyl-alcohol dehydrogenase (BRENDA)
Synonyms: CAD, CADH, coniferyl alcohol dehydrogenase
BRENDA pathways: phenylpropanoid biosynthesis
KEGG pathways: Biosynthesis of secondary metabolites; Phenylpropanoid biosynthesis
MetaCyc pathways: capsiconiate biosynthesis; phenylpropanoid biosynthesis

Protein:
- Medicago sativa, Petunia x hybrida, Salix alba, Acer rubrum, Metasequoia glyptostroboides, Pinus palustris, Prunus padus, Salix purpurea, Schinus terebinthifolia, Zea mays [Dalkin 1990, Ranjeva 1975, Gross 1973, Mansell 1976]
- L. deepwater rice; Oryza sativa [Sauter 1992]
- L. var. Mandarin; Glycine max [Wyrambik 1975]
- gene calA; Rhodococcus sp., Rhodococcus sp. HR199 [Plaggenborg 2006]
- sugarcane, cultivar My 55-14; Saccharum officinarum [Alarcon 2019]
- M5AJW4; Streptomyces sp. [Nishimura 2013]

Natural substrates and products:
- coniferyl alcohol + NADP+ -> coniferyl aldehyde + NADPH + H+; Glycine max, Medicago sativa, Petunia x hybrida, Zea mays, Metasequoia glyptostroboides, Acer rubrum, Pinus palustris, Prunus padus, Salix purpurea, Schinus terebinthifolia [Wyrambik 1975, Dalkin 1990, Ranjeva 1975, Mansell 1976]
- coniferyl alcohol + NADP+ <=> coniferyl aldehyde + NADPH + H+; Salix alba, Saccharum officinarum [Gross 1973, Alarcon 2019]
- coniferyl aldehyde + NADPH + H+ <=> coniferyl alcohol + NADP+; Saccharum officinarum [Alarcon 2019]
- sinapyl alcohol + NADP+ <=> sinapyl aldehyde + NADPH + H+; Saccharum officinarum [Alarcon 2019]
- sinapyl aldehyde + NADPH + H+ <=> sinapyl alcohol + NADP+; Saccharum officinarum [Alarcon 2019]

Substrates and products:
- coniferyl alcohol + NADP+ -> coniferyl aldehyde + NADPH + H+; Oryza sativa, Streptomyces sp. [Sauter 1992, Nishimura 2013]

Cofactors:
- no reaction with NAD+ or NADH; Glycine max, Oryza sativa [Wyrambik 1975, Sauter 1992]
- NADP+; Glycine max, Medicago sativa, Petunia x hybrida, Salix alba, Oryza sativa, Zea mays, Metasequoia glyptostroboides, Acer rubrum, Pinus palustris, Prunus padus, Salix purpurea, Schinus terebinthifolia, Streptomyces sp., Saccharum officinarum [Wyrambik 1975, Dalkin 1990, Ranjeva 1975, Gross 1973, Sauter 1992, Mansell 1976, Nishimura 2013, Alarcon 2019]
- NADPH; Glycine max, Salix alba, Saccharum officinarum [Wyrambik 1975, Gross 1973, Alarcon 2019]

Metals and ions:
- Zn2+ (dependent on); Streptomyces sp. [Nishimura 2013]

Inhibitors (-):
- coniferyl alcohol (the enzyme is inhibited by an excess of coniferyl alcohol from 0.017 mM); Saccharum officinarum [Alarcon 2019]
- sinapyl alcohol; Saccharum officinarum [Alarcon 2019]

KM:
- 0.00178 mM for sinapyl alcohol (at pH 7.9 and 30°C); Saccharum officinarum [Alarcon 2019]
- 0.00303 mM for coniferyl alcohol (at pH 7.9 and 30°C); Saccharum officinarum [Alarcon 2019]
- 0.0074 mM for NADP+; Glycine max [Wyrambik 1975]
- 0.28 mM for coniferyl alcohol (recombinant enzyme, at pH 8.5 and 40°C); Streptomyces sp. [Nishimura 2013]
- 0.83 mM for coniferyl alcohol; Glycine max [Wyrambik 1975]

kcat:
- 25.8 s-1 for coniferyl alcohol (recombinant enzyme, at pH 8.5 and 40°C); Streptomyces sp. [Nishimura 2013]

kcat/KM:
- 93.3 mM-1 s-1 for coniferyl alcohol (recombinant enzyme, at pH 8.5 and 40°C); Streptomyces sp. [Nishimura 2013]

Specific activity:
- 0.27 µmol/min/mg (cell-free extract, at pH 8.5 and 40°C); Streptomyces sp. [Nishimura 2013]
- 0.29 µmol/min/mg (cell-free extract, at pH 7.9 and 30°C); Saccharum officinarum [Alarcon 2019]
- 0.36 µmol/min/mg; Glycine max [Wyrambik 1975]
- 10.7 µmol/min/mg (after 40fold purification, at pH 8.5 and 40°C); Streptomyces sp. [Nishimura 2013]
- 36.21 µmol/min/mg (124.8fold purified enzyme, at pH 7.9 and 30°C); Saccharum officinarum [Alarcon 2019]

Source tissue:
- cell suspension culture; Glycine max [Wyrambik 1975]
- internode; Petunia x hybrida, Oryza sativa [Ranjeva 1975, Sauter 1992]
- leaf; Saccharum officinarum [Alarcon 2019]
- stem; Saccharum officinarum [Alarcon 2019]

Subunits:
- x * 48000, SDS-PAGE; Saccharum officinarum [Alarcon 2019]
- homotetramer (4 * 37845, calculated from amino acid sequence); Streptomyces sp. [Nishimura 2013]
- homotetramer (4 * 39000, SDS-PAGE); Streptomyces sp. [Nishimura 2013]

Molecular weight:
- 150000 Da (gel filtration); Streptomyces sp. [Nishimura 2013]
- 39000 Da (4 * 39000, SDS-PAGE); Streptomyces sp. [Nishimura 2013]
- 43000 Da (gel filtration); Glycine max [Wyrambik 1975]

pH optimum:
- 7.9; Saccharum officinarum [Alarcon 2019]
- 8.5; Streptomyces sp. [Nishimura 2013]
- 9.2 (assay at); Oryza sativa [Sauter 1992]
- 9.2 (coniferyl alcohol oxidation); Glycine max [Wyrambik 1975]

Temperature optimum:
- 20-22 °C; Saccharum officinarum [Alarcon 2019]
- 25 °C (assay at); Oryza sativa [Sauter 1992]
- 40 °C; Streptomyces sp. [Nishimura 2013]

Storage:
- -20°C, 42 mM 2-mercaptoethanol, 10% ethyleneglycol, several weeks; Glycine max [Wyrambik 1975]

Cloning:
- expressed in Escherichia coli BL21(DE3) cells; Streptomyces sp. [Nishimura 2013]
- gene calA, co-expression of the enzyme from strain HR199 with Rhodococcus sp.strain HR199 coniferyl aldehyde dehydrogenase, and Penicillium simplicissimus strain CBS vanillyl alcohol oxidase in the deficient Rhodococcus opacus strain PD630, subcloning in Escherichia coli srain XL 1-Blue; Rhodococcus sp. [Plaggenborg 2006]

Purification:
- ammonium sulfate precipitation, hydroxyapatite column chromatography and Sephadex G-100 gel filtration; Saccharum officinarum [Alarcon 2019]
- ammonium sulfate precipitation, Resource PHE column chromatography, and Mono Q Superdex 200 column chromatography; Streptomyces sp. [Nishimura 2013]
- var. Mandarin; Glycine max [Wyrambik 1975]

Application:
- biotechnology (the recombinant Rhodococcus opacus strain PD630, expressing the coniferyl alcohol dehydrogenase from Rhodococcus sp. strain HR199, together with the coniferyl aldehyde dehydrogenase, and the vanillyl alcohol oxidase, the latter from Penicillium simplicissimus strain CBS, is able to produce vanillin from ferulic acid and eugenol); Rhodococcus sp. [Plaggenborg 2006]
- nutrition (the recombinant Rhodococcus opacus strain PD630, expressing the coniferyl alcohol dehydrogenase from Rhodococcus sp. strain HR199, together with the coniferyl aldehyde dehydrogenase, and the vanillyl alcohol oxidase, the latter from Penicillium simplicissimus strain CBS, is able to produce vanillin from ferulic acid and eugenol); Rhodococcus sp. [Plaggenborg 2006]
- synthesis (the recombinant Rhodococcus opacus strain PD630, expressing the coniferyl alcohol dehydrogenase from Rhodococcus sp. strain HR199, together with the coniferyl aldehyde dehydrogenase, and the vanillyl alcohol oxidase, the latter from Penicillium simplicissimus strain CBS, is able to produce vanillin from ferulic acid and eugenol); Rhodococcus sp. [Plaggenborg 2006]

Names used:
- CAD; Saccharum officinarum [Alarcon 2019]
- CADH; Streptomyces sp. [Nishimura 2013]
- coniferyl alcohol dehydrogenase; Rhodococcus sp., Streptomyces sp. [Plaggenborg 2006, Nishimura 2013]

References:
[Wyrambik 1975] Wyrambik, D.; Grisebach, H. Purification and properties of isoenzymes of cinnamyl-alcohol dehydrogenase from soybean-cell-suspension cultures (1975), Eur. J. Biochem., 59, 9-15.
[Dalkin 1990] Dalkin, K.; Edwards, R.; Edington, B.; Dixon, R.A. Stress responses in alfalfa (Medicago sativa L.). I. Induction of phenylpropanoid biosynthesis and hydrolytic enzymes in elicitor-treated cell suspension cultures (1990), Plant Physiol., 92, 440-446.
[Ranjeva 1975] Ranjeva, R.; Boudet, A.M.; Harada, H.; Marigo, G. Phenolic metabolism in petunia tissues. I. Characteristic responses of enzymes involved in different steps of polyphenol synthesis to different hormonal influences (1975), Biochim. Biophys. Acta, 399, 23-30.
[Gross 1973] Gross, G.G.; Stöckigt, J.; Mansell, R.L.; Zenk, M.H. Three novel enzymes involved in the reduction of ferulic acid to coniferyl alcohol in higher plants: ferulate:CoA Ligase, feruloyl-CoA reductase and coniferyl alcohol oxidoreductase (1973), FEBS Lett., 31, 283-286.
[Sauter 1992] Sauter, M.; Kende, H. Levels of beta-glucan and lignin in elongating internodes of deepwater rice (1992), Plant Cell Physiol., 33, 1089-1097.
[Mansell 1976] Mansell, Richard L.; Barbel, Gareth R.; Zenk, Meinhart H. Multiple forms and specificity of coniferyl alcohol dehydrogenase from cambial regions of higher plants (1976), Phytochemistry, 15, 1849-1853.
[Plaggenborg 2006] Plaggenborg, R.; Overhage, J.; Loos, A.; Archer, J.A.; Lessard, P.; Sinskey, A.J.; Steinbuechel, A.; Priefert, H. Potential of Rhodococcus strains for biotechnological vanillin production from ferulic acid and eugenol (2006), Appl. Microbiol. Biotechnol., 72, 745-755.
[Nishimura 2013] Nishimura, M. Molecular cloning and expression of the Streptomyces coniferyl alcohol dehydrogenase gene in Escherichia coli (2013), Protein Expr. Purif., 89, 109-115.
[Alarcon 2019] Alarcon, B.; de Armas, R.; Vicente, C.; Legaz, M. Inhibition by substrates of a coniferyl alcohol dehydrogenase purified from sugarcane stalks (2019), Curr. Enzyme Inhib., 15, 206-214 .